Sodium Chloride
Tigriopus japonicus, Comparative Toxicogenomics Database, MeSH D012965

Sodium Chloride results in increased expression of mRNA:
- GSR (PMID 17079028)
